AKAP8L (A kinase (PRKA) anchor protein 8-like)
Signalling relations curated in SPIKE. Organism: Homo sapiens.

- Interacts with: TMPO (IP) [PMID 16713569]; MAP3K3 (Y2H) [PMID 14743216, 17145710]; CIAO1 (Y2H) [PMID 17145710, 17353931]; EMD (IP) [PMID 16189514]; MAGED1 (Y2H) [PMID 17145710, 17353931]; LBR (IP) [PMID 16189514]; RELA (Y2H) [PMID 14743216, 17145710]